MNXR195756: (E)-2-Methylcrotonoyl-CoA :13-hydroxylupinine O-2-methylcrotonoyltransferase

Reaction: (2E)-2-methylbut-2-enoyl-CoA + 13-hydroxylupanine = (+)-13alpha-Tigloyloxylupanine + CoA
Mass and charge balanced.
Compounds:
- (2E)-2-methylbut-2-enoyl-CoA (MNXM1364002; chebi:57337), C26H38N7O17P3S, charge -4, SMILES C/C=C(\C)C(=O)SCCNC(=O)CCNC(=O)[C@H](O)C(C)(C)COP(=O)([O-])OP(=O)([O-])OC[C@H]1O[C@@H](N2C=NC3=C2N=CN=C3N)[C@H](O)[C@@H]1OP(=O)([O-])[O-]
- 13-hydroxylupanine (MNXM1371287; metacycM:13-HYDROXYLUPININE), C15H25N2O2, charge 1, SMILES O=C1CCCC2C3CC(CN12)C1C[C@H](O)CC[NH+]1C3
- (+)-13alpha-Tigloyloxylupanine (MNXM1371285; seedM:cpd02565), C20H31N2O3, charge 1, SMILES C/C=C(\C)C(=O)O[C@H]1CC[NH+]2C[C@@H]3C[C@H](CN4C(=O)CCC[C@H]34)[C@@H]2C1
- CoA (MNXM727276; chebi:57287), C21H32N7O16P3S, charge -4, SMILES CC(C)(COP(=O)([O-])OP(=O)([O-])OC[C@H]1O[C@@H](N2C=NC3=C2N=CN=C3N)[C@H](O)[C@@H]1OP(=O)([O-])[O-])[C@@H](O)C(=O)NCCC(=O)NCCS
EC numbers: 2.3.1.93 (13-hydroxylupanine O-tigloyltransferase)

The same reaction in each source database:
- ModelSEED rxn02935 ((E)-2-Methylcrotonoyl-CoA :13-hydroxylupinine O-2-methylcrotonoyltransferase; (E)-2-Methylcrotonoyl-CoA :13-hydroxylupinine; (E)-2-methylcrotonoyl-CoA:13-hydroxylupinine O-2-methylcrotonoyltransferase; 13-hydroxylupanine acyltransferase; 13-hydroxylupinine O-tigloyltransferase; O-2-methylcrotonoyltransferase; R04205; tigloyl-CoA:13-hydroxylupanine O-tigloyltransferase): 13-Hydroxylupinine + Tiglyl-CoA = CoA + (+)-13alpha-Tigloyloxylupanine
